Organism: Shewanellaceae
Source: RegPrecise 3
Regulator type: Transcription factor
Regulation mode: repressor
Genomes: Shewanella sp MR-4 (4 genes); Shewanella sp MR-7 (4 genes); Shewanella sp ANA-3 (4 genes); Shewanella oneidensis MR-1 (4 genes); Shewanella baltica OS155 (4 genes)
Most common sites: ATCGATATATAGATTGGTATATAACGAT, ATCGTTATATACCAATCTATATATCGAT, ATCGTTATATACCAATCTATATATCGGT, ACCGATATATAGATTGGTATATAACGAT, ATCGATATATACCAATCTATATATCGAG, CTCGATATATAGATTGGTATATATCGAT

Regulated gene orthologs, most conserved first:
- modA2 (Molybdenum ABC transporter, periplasmic molybdenum-binding protein ModA (TC 3.A.1.8.1)): 5 of 5 genomes (Shewmr4_3195, Shewmr7_0769, Shewana3_0743, SO_3863, Sbal_3538)
- modB2 (Molybdenum transport system permease protein ModB (TC 3.A.1.8.1)): 5 of 5 genomes (Shewmr4_3196, Shewmr7_0768, Shewana3_0742, SO_3864, Sbal_3539)
- modC2 (Molybdenum transport ATP-binding protein ModC (TC 3.A.1.8.1)): 5 of 5 genomes (Shewmr4_3197, Shewmr7_0767, Shewana3_0741, SO_3865, Sbal_3540)
- modE (Molybdate-responsive transcriptional regulator ModE): 5 of 5 genomes (Shewmr4_3194, Shewmr7_0770, Shewana3_0744, SO_3862, Sbal_3537)

Regulog: ModE - Shewanellaceae
Biological process: Molybdopterin biosynthesis; Molybdenum homeostasis
Effector: Molybdate
Regulator family: ModE
